Pathway: CTP biosynthesis via de novo pathway
Organism: Methanobrevibacter smithii (strain ATCC 35061 / DSM 861 / OCM 144 / PS)

Class: Pyrimidine metabolism

Sub-pathway: UDP from UMP (UMPK route)
Step 1 of 1: Uridylate kinase, gene pyrH (Msm_0415), UniProt A5UK92, EC 2.7.4.22
  UMP + ATP = UDP + ADP [RHEA:24400]
  Regulation: Inhibited by UTP.
  Location: Cytoplasm
  Evidence for the pathway: by sequence model
